A KEGG ortholog group

## Pathways
Spinocerebellar ataxia (map05017)

## Diseases
Spinocerebellar ataxia (SCA) (H00063)
Neurodevelopmental disorder with movement abnormalities or hypotonia (H02397)

Name of this ortholog: pumilio RNA-binding family
KEGG ortholog K17943
Symbol: PUM

## Genes in model organisms
Homo sapiens (human): PUM2, PUM1
Mus musculus (house mouse): Pum1, Pum2
Drosophila melanogaster (fruit fly): pum
Caenorhabditis elegans (nematode): puf-9
Arabidopsis thaliana (thale cress): PUM3, PUM2, PUM1, PUM4, PUM5, PUM6
Rattus norvegicus (rat): Pum2, Pum1
Danio rerio (zebrafish): pum1, pum2
Schizosaccharomyces pombe (fission yeast): puf3

## Cross-references
COG: COG5099
GO: 0003730

## References
Morris AR et al. Ribonomic analysis of human Pum1 reveals cis-trans conservation across species despite evolution of diverse mRNA target sets. Mol Cell Biol 28:4093-103 (2008) doi:10.1128/MCB.00155-08
Spassov DS and Jurecic R. The PUF family of RNA-binding proteins: does evolutionarily conserved structure equal conserved function? IUBMB Life 55:359-66 (2003) doi:10.1080/15216540310001603093
Van Etten J et al. Human Pumilio proteins recruit multiple deadenylases to efficiently repress messenger RNAs. J Biol Chem 287:36370-83 (2012) doi:10.1074/jbc.M112.373522
